Metabolism of VC
The dual role of vitamin C in cancer: from antioxidant prevention to prooxidant therapeutic applications. Xiongfeng Cao, et al. Front Med (Lausanne). 2025;12(NA). PMC12426187, F2

The metabolism of VC. (A) VC is susceptible to oxidation by ROS, resulting in the formation of ascorbate radical. This radical can subsequently be oxidized to DHA. Cells are capable of internalizing DHA, or it may undergo irreversible conversion to 2,3-DKG, which is ultimately metabolized into oxalic acid and threonic acid. (B) The intracellular metabolism of VC in cancer cells focuses on augmenting oxidative stress through two synergistic mechanisms. Firstly, extracellular H2O2 can directly induce cancer cell death by catalyzing the Fenton reaction to produce hydroxyl radicals (•OH). Secondly, H2O2 may elevate extracellular DHA levels by fostering a more oxidative tumor microenvironment. ROS, reactive oxygen species; DHA, dehydroascorbic acid; 2,3-DKG, 2, 3-L-Diketoglutonate; 1,3BPG, 1,3-bisphosphoglyceric acid; G3P, glyceraldehyde 3-phosphate; G6PD, glucose-6-phosphate dehydrogenase; GSSG, glutathione disulfide; PPP, pentose phosphate pathway; SVCTs, sodium-dependent VC transporters; NADPH, nicotinamide adenine dinucleotide phosphate

Possible Homo sapiens genes, matched automatically to the figure's text: TFRC, DECR1, SLC2A1, G6PD, ATP8A2, STAC3, PARP1, COL11A2, PARP2, PARP3, PARP4, PARP6, PARP8, PARP9, PARP10, PARP11, PARP12, PARP14, PARP15, PARP16, TNKS, TNKS2, TIPARP
